MNXR111947: reaction in the MetaNetX namespace

Reaction: Ginkgolide A = abieta-8(14),12-diene
Not balanced or not checked.
Compounds:
- Ginkgolide A (MNXM1363890; chebi:5355), C20H24O9, charge 0, SMILES C[C@@H]1C(=O)O[C@H]2CC34[C@H]5C[C@@H](C(C)(C)C)C36[C@@H](OC(=O)[C@H]6O)O[C@]4(C(=O)O5)[C@]21O
- abieta-8(14),12-diene (MNXM3205; chebi:29616), C20H32, charge 0, SMILES CC(C)C1=CC[C@H]2C(=C1)CC[C@H]1C(C)(C)CCC[C@]21C

The same reaction in each source database:
- KEGG R08402: Levopimaradiene <=> Ginkgolide A
